Electron transport chain

Organism: Cryptosporidium muris RN66
Source: Library of Apicomplexan Metabolic Pathways (LAMP)

A continuous supply of energy in the form of ATP is essential to the maintenance of life. In most eukaryotes, it is achieved by oxygen-dependent energy production and mitochondrial electron transport chain plays central role in ATP production. In higher eukaryotes, electron transport chain comprises four integral membrane protein complexes namely, NADH:ubiquinone oxidoreductase (complex I), succinate:ubiquinone oxidoreductase (complex II), ubiquinol:cytochrome c oxidoreductase/ cytochrome bc1 complex (complex III) and cytochrome oxidase (complex IV). The electrons are transferred from NADH and succinate to oxygen through these series of enzymatic complexes of the inner mitochondrial membrane and oxygen is reduced to water. This releases energy and generates a proton gradient across mitochondrial membrane by pumping protons into intermembrane space. The energy of oxidation of hydrogen is used to phosphorylate ADP into ATP. This ATP generation is catalysed by ATP synthase complex (complex V).
The conventional NADH:ubiquinone oxidoreductase multiprotein complex is absent in the genomes of Plasmodium falciparum, Toxoplasma gondii and Cryptosporidium species. However, an alternative single gene NAD(P)H dehydrogenase enzyme homologous to the peripheral membrane NADH dehydrogenase in yeast, plants and fungi was identified in P. falciparum genome. These alternative NADH dehydrogenases of mitochondrial membrane are insensitive to rotenone, an inhibitor of complex I [1]. The presence of oxidation of exogenous NADH and its insensitivity to rotenone has been experimentally shown in P. falciparum and Plasmodium yoelii yoelii. This confirms the presence of alternative NADH dehydrogenase in these species [2, 3, 4]. The analysis of Cryptosporidium genomes has showed that they also possess NAD(P)H dehydrogenase which are orthologous to the Plasmodium alternative NAD(P)H dehydrogenase.
The analysis of the genome of Cryptosporidium muris shows the presence of only two subunits of succinate dehydrogenase (flavoprotein subunit and iron-sulphur protein subunits). The homologs of the membrane anchor subunits have not been identified in the C. muris genome as in P. falciparum and T. gondii genomes. The complex III and complex IV are absent in the genomes of Cryptosporidium species. They possess a single gene alternative ubiquinol oxidase (AOX). The cloning and expression of Cryptosporidium parvum AOX gene and the inhibition of growth with inhibitors SHAM and 8-hydroxyquinoline has confirmed the presence of alternative oxidase function in Cryptosporidium species [5]. The C. muris genome possesses the genes for F1 subunits and the Fo-c subunit (proteolipid subunit) of ATP synthase. The genes for Fo-a and Fo-b are not identified in these species as in P. falciparum and T. gondii [4, 6]. Although Fo-a and Fo-b subunits of ATP synthase are missing in T. gondii , it has been demonstrated that electron transport chain mediated generation of ATP is essential for T. gondii [7].

Enzymes:
- Glycerol-3-phosphate dehydrogenase; EC Number: 1.1.1.8; Gene id: CMU_010130
- Alternative oxidase (ubiquinol oxidase); EC Number: 1.10.3.11; Gene id: CMU_000270
- Malate:quinone oxidoreductase; EC Number: 1.1.5.4; Gene id: CMU_024300
- Flavoprotein subunit of succinate dehydrogenase; EC Number: 1.3.5.1; Gene id: CMU_043190; Mitochondrial Complex: Succinate dehydrogenase (ubiquinone) complex (Complex II)
- Iron-sulfur centres of succinate dehydrogenase; EC Number: 1.3.99.1; Gene id: CMU_014010; Mitochondrial Complex: Succinate dehydrogenase (ubiquinone) complex (Complex II)
- NAD(P)H dehydrogenase; EC Number: 1.6.5.3; Gene id: CMU_033930
- ATP synthase epsilon chain; EC Number: 3.6.3.14; Gene id: CMU_002850; Mitochondrial Complex: ATP synthase (Complex V)
- ATP synthase beta chain; EC Number: 3.6.3.14; Gene id: CMU_008950; Mitochondrial Complex: ATP synthase (Complex V)
- ATP synthase delta subunit; EC Number: 3.6.3.14; Gene id: CMU_008960; Mitochondrial Complex: ATP synthase (Complex V)
- ATP synthase F0-lipid binding domain; EC Number: 3.6.3.14; Gene id: CMU_016520; Mitochondrial Complex: ATP synthase (Complex V)
- ATP synthase gamma chain; EC Number: 3.6.3.14; Gene id: CMU_017340; Mitochondrial Complex: ATP synthase (Complex V)
- ATP synthase subunit O; EC Number: 3.6.3.14; Gene id: CMU_025000; Mitochondrial Complex: ATP synthase (Complex V)
- ATP synthase alpha chain; EC Number: 3.6.3.14; Gene id: CMU_027630; Mitochondrial Complex: ATP synthase (Complex V)
- ATP synthase Fo-a subunit; EC Number: 3.6.3.14; Gene id: Missing in annotation; Mitochondrial Complex: ATP synthase (Complex V)
- ATP synthase Fo-b subunit; EC Number: 3.6.3.14; Gene id: Missing in annotation; Mitochondrial Complex: ATP synthase (Complex V)
